A biochemical reaction

Equation:
UDP-N-acetyl-alpha-D-glucosamine + Lactosylceramide <=> UDP + N-Acetyl-beta-D-glucosaminyl-(1->3)-beta-D-galactosyl-(1->4)-beta-D-glucosyl-(1<->1)-ceramide

Compounds:
* UDP (C00015, C9H14N2O12P2)
* UDP-N-acetyl-alpha-D-glucosamine (C00043, C17H27N3O17P2)
* Lactosylceramide (C01290, C31H56NO13R)
* N-Acetyl-beta-D-glucosaminyl-(1->3)-beta-D-galactosyl-(1->4)-beta-D-glucosyl-(1<->1)-ceramide (C04845, C39H69N2O18R)

Substrate-product pairs:
* UDP / UDP-N-acetyl-alpha-D-glucosamine (RC00005)
* Lactosylceramide / N-Acetyl-beta-D-glucosaminyl-(1->3)-beta-D-galactosyl-(1->4)-beta-D-glucosyl-(1<->1)-ceramide (RC00049)

This reaction is UDP-N-acetyl-D-glucosamine:D-galactosyl-1,4-beta-D-glucosylceramide beta-1,3-acetylglucosaminyltransferase.
KEGG reaction R04493

Enzymes:
* lactosylceramide 1,3-N-acetyl-beta-D-glucosaminyltransferase (EC 2.4.1.206)

Comment:
* Same as: R05971

Cross-references:
* RHEA: 13908
